MNXR193868: reaction in the MetaNetX namespace

Reaction: 4-aminophenol (MNXM1712) + 3 NADP(+) (MNXM5) + 2 H2O (WATER) = 4 H(+) (MNXM1) + 4-nitrophenol (MNXM526) + 3 NADPH (MNXM738702)
Mass and charge balanced.
EC numbers: 1.7.1.M3

The same reaction in each source database:
- MetaCyc RXN-22382: 4-aminophenol + 3 NADP+ + 2 H2O <= 4-nitrophenol + 3 NADPH + 4 H+
